Organism: Coxiella burnetii (strain CbuK_Q154) (Coxiella burnetii (strain Q154))

Member: Elongation factor P, gene efp (CbuK_0112), UniProt B6J9B6
  Location: Cytoplasm
  Function: Involved in peptide bond synthesis. Alleviates ribosome stalling that occurs when 3 or more consecutive Pro residues or the sequence PPG is present in a protein, possibly by augmenting the peptidyl transferase activity of the ribosome. Modification of Lys-34 is required for alleviation.
  Evidence for the pathway: by sequence model

Pathway: polypeptide chain elongation (protein biosynthesis) in Coxiella burnetii (strain CbuK_Q154) (Coxiella burnetii (strain Q154)).
